Lateral root emergence

Organism: Oryza sativa
Source: Plant Reactome R-OSA-9675304; GO: lateral root development (GO:0048527)

Evidence (PubMed): 30373525, 20202174, 28442597

Parent pathway: Lateral root development

Steps (the source gives no order; links and order are inferred where one step's product is used by another):

1. Expression of miR390
Outputs: miR390
Compartment: cytosol
Auxin activates the expression of miR390 along with the targets of miR393.
Evidence (PubMed): 30373525
Leads to: step 2

2. Expression of ARF3
Outputs: ARF3
Compartment: nucleoplasm
Inhibited by: miR390 [cytosol]
miR390 enhances the formation of TAS3 siRNAs that downregulate the ARF3 expression (Lu et al., 2018).
Evidence (PubMed): 30373525

Participating genes (2): ARF3, miR390